# 4-Hydroxy-3-methylbenzoate <=> 4-Hydroxyisophthalate
KEGG reaction R11196

[Equation]
4-Hydroxy-3-methylbenzoate <=> 4-Hydroxyisophthalate

[Compounds]
4-Hydroxy-3-methylbenzoate (C21167, C8H8O3)
4-Hydroxyisophthalate (C21168, C8H6O5)

[Substrate-product pairs]
4-Hydroxy-3-methylbenzoate / 4-Hydroxyisophthalate (RC02260)

[Pathways]
Toluene degradation (map00623)
Microbial metabolism in diverse environments (map01120)

[Comment]
multi-step reaction
incomplete reaction
